A KEGG ortholog group

Functional classification:
- KEGG Orthology (KO) > Brite Hierarchies > Protein families: genetic information processing > Membrane trafficking
- Membrane trafficking > SNARE > SNARE associated proteins > Others

The ortholog described above: neuromodulin
KEGG ortholog K20041
Symbol: GAP43

Genes in model organisms:
- Homo sapiens (human): GAP43
- Mus musculus (house mouse): Gap43
- Rattus norvegicus (rat): Gap43
- Danio rerio (zebrafish): gap43

Cross-references:
- GO: 0001786 0030159

References:
- Tomatis VM et al. Acyl-protein thioesterase 2 catalyzes the deacylation of peripheral membrane-associated GAP-43. PLoS One 5:e15045 (2010) PMID:21152083
